# T-box(Thr) regulon

Organism: Clostridium sp. SS2/1
Source: RegPrecise 3
Regulator type: RNA regulatory element
Size: 1 genes in 1 operons
Method: comparative genomics reconstruction; positions are relative to the first gene's start codon

Regulated operons:
- thrZ. Element: AGAAAACGTTGATGA... at -329 (score 102.9). Genes: thrZ (CLOSS21_01453): Threonyl-tRNA synthetase (EC 6.1.1.3).

Biological process: Amino acid metabolism
Effector: Thr-tRNA
Regulator family: RF00230
Regulog: T-box(Thr) - Clostridiaceae
